Ingenity Pathway Analysis (IPA) from genes with loss of heterozygosity and somatic mutation (sample G05)
Bioinformatics Interpretation of Exome Sequencing: Blood Cancer. Jiwoong Kim, et al. Genomics Inform. 2013 Mar;11(1):24-33. PMC3630382, F7

Ingenity Pathway Analysis (IPA) from genes with loss of heterozygosity and somatic mutation (sample G05). Data were analyzed through the use of IPA (Ingenuity® Systems, http://www.ingenuity.com) [].

Automatic matches of the figure's words to Homo sapiens gene names (unchecked): MED4, DLEU1, DLEU7, KPNA3, RB1, VDAC2, MAST2, MLNR, GATA2, HTR2A, TRIM13, CYSLTR2, GPR162, GPR174, TAAR8, VN1R2, LPAR6
